Chitobiosyldiphosphodolichol beta-mannosyltransferase (ALG1, UniProt P16661)

Organism: Saccharomyces cerevisiae S288C
EC: 2.4.1.142

Function
Participates in the formation of the lipid-linked precursor oligosaccharide for N-glycosylation. Involved in assembling the dolichol-pyrophosphate-GlcNAc(2)-Man(5) intermediate on the cytoplasmic surface of the ER.

Reactions catalysed
(N-Acetylglucosaminyl)2-diphosphodolichol + Guanosine diphosphate mannose => Mannosyl-(N-acetylglucosaminyl)2-diphosphodolichol + Guanosine diphosphate + Hydrogen Ion